Stx17 (MGI:MGI:1914977)
GO-CAM causal activity model. Organism: Mus musculus.

Annotated activities:
- Stx17 acts causally upstream of or within protein localization to phagophore assembly site [sequence orthology: GO_REF:0000008]
Other statements:
- Stx17 (located in mitochondria-associated endoplasmic reticulum membrane contact site) [sequence orthology: GO_REF:0000008]
- Stx17 (located in smooth endoplasmic reticulum membrane) [sequence orthology: GO_REF:0000008]